Operon: radD
Organism: Escherichia coli K-12 MG1655
Source: RegulonDB 14.5
Location: 2280632-2282392, forward strand
Promoter sequences: the transcription start is the capital letter

Genes in order:
1. radD (b2184): DNA repair helicase RadD

Transcription units:
- radD, from promoter radDp (sigma54), start -10 from radD, sequence ctaataacatccctcaagggaaaaagatccatggcatactattagcagaataatctacctAcgcgagaccatgatttttac. Weak evidence.
